FMN biosynthesis in Pyrococcus abyssi (strain GE5 / Orsay)

Class: Cofactor biosynthesis

Sub-pathway: FMN from riboflavin (CTP route)
Step 1 of 1: Riboflavin kinase, gene ribK (PYRAB13830), UniProt Q9UYX4, EC 2.7.1.161
  riboflavin + CTP = CDP + FMN + H(+) [RHEA:25021]
  Cofactors: Mg(2+)
  Function: Catalyzes the CTP-dependent phosphorylation of riboflavin (vitamin B2) to form flavin mononucleotide (FMN).
